A drug

## Properties
- Formula: C25H30N4O4S2
- Exact mass: 514.1708
- Mol weight: 514.66

## Efficacy
- Autoimmune disease treatment, IL2 inducible T cell kinase inhibitor

## Targets
- ITK

## Pathways of the targets
- Chemokine signaling pathway (hsa04062)
- T cell receptor signaling pathway (hsa04660)
- Leukocyte transendothelial migration (hsa04670)

The drug described above: Soquelitinib (USAN)
KEGG drug D12762

## Classification
- Target-based classification of drugs > Protein kinases > Non-receptor tyrosine kinases > TEC family > ITK

## Comment
- Treatment of patients with lymphomas and autoimmune disease

## Cross-references
- CAS: 2226636-04-8
- PubChem: 497621175
